MNXR195314: sphingosine kinase

Reaction: Sphingosine kinase 1 (MNXM1137601) + 1,2-dihexadecanoyl-sn-glycero-3-phosphate (MNXM731668) = Enzyme-ligand complex (MNXM162296)
Not balanced or not checked.
Compounds:
- Sphingosine kinase 1 (MNXM1137601; sabiorkM:32522)
- 1,2-dihexadecanoyl-sn-glycero-3-phosphate (MNXM731668; chebi:72859), C35H67O8P, charge -2, SMILES CCCCCCCCCCCCCCCC(=O)OC[C@H](COP(=O)([O-])[O-])OC(=O)CCCCCCCCCCCCCCC
- Enzyme-ligand complex (MNXM162296; sabiorkM:29030)
EC numbers: 2.7.1.91 (sphingosine kinase)

The same reaction in each source database:
- SABIO-RK 15957: Sphingosine kinase 1 + Dipalmitoyl phosphatidic acid = Enzyme-ligand complex
